MNXR130700: asparaginase

Reaction: N-Carbamyl-L-asparagine + H2O = N-Carbamyl-L-aspartate + NH4(+)
Not balanced or not checked.
EC numbers: 3.5.1.1 (asparaginase)

The same reaction in each source database:
- SABIO-RK 11672: H2O + N-Carbamyl-L-asparagine = NH3 + N-Carbamyl-L-aspartate
